RPS6KA2-IT1 (Homo sapiens): relations recorded in Comparative Toxicogenomics Database

RPS6KA2-IT1 is affected by methylisothiazolinone [PMID 31629900].